# Linoleate
KEGG compound C01595
Also called: Linoleic acid; (9Z,12Z)-Octadecadienoic acid; 9-cis,12-cis-Octadecadienoate; 9-cis,12-cis-Octadecadienoic acid

Properties
Formula: C18H32O2
Exact mass: 280.2402
Mol weight: 280.44

Reactions
Linoleate + Oxygen <=> (9Z,11E)-(13S)-13-Hydroperoxyoctadeca-9,11-dienoic acid (R03626, EC 1.13.11.12, 1.13.11.33)
Linoleate <=> Rumenic acid (R03627, EC 5.2.1.5)
Linoleate + Oxygen <=> (9Z,12Z)-(11S)-11-Hydroperoxyoctadeca-9,12-dienoic acid (R05718, EC 1.13.11.45)
Linoleate + 2 Ferrocytochrome b5 + Oxygen + 2 H+ <=> Crepenynate + 2 Ferricytochrome b5 + 2 H2O (R05740, EC 1.14.19.39)
Linoleate + Oxygen + NADPH + H+ <=> 9(10)-EpOME + NADP+ + H2O (R07055, EC 1.14.14.1, 1.14.14.-)
Linoleate + Oxygen + NADPH + H+ <=> 12(13)-EpOME + NADP+ + H2O (R07056, EC 1.14.14.1, 1.14.14.-)
Linoleate + Oxygen <=> 9(S)-HPODE (R07057, EC 1.13.11.58)
Linoleate + Oxygen <=> 8(R)-HPODE (R07061, EC 1.13.11.60)
Linoleate + 2 Reduced ferredoxin + Oxygen + 2 H+ <=> (6Z,9Z,12Z)-Octadecatrienoic acid + 2 Oxidized ferredoxin + 2 H2O (R07063, EC 1.14.19.46)
Phosphatidylcholine + H2O <=> 1-Acyl-sn-glycero-3-phosphocholine + Linoleate (R07064, EC 3.1.1.4)
Linoleoyl-CoA + H2O <=> CoA + Linoleate (R08177, EC 3.1.2.2)
Linoleate + Oxygen <=> (8E,10R,12Z)-10-Hydroperoxy-8,12-octadecadienoate (R09811, EC 1.13.11.62)
Linoleate + Oxygen <=> (8E,10S,12Z)-10-Hydroperoxyoctadeca-8,12-dienoate (R10577, EC 1.13.11.77)

Pathways
Linoleic acid metabolism (map00591)
Biosynthesis of unsaturated fatty acids (map01040)
Biosynthesis of plant secondary metabolites (map01060)
Metabolic pathways (map01100)

Classification
Compounds with biological roles > Lipids > Fatty acids > Unsaturated fatty acids
Lipids > FA  Fatty acyls > FA01 Fatty Acids and Conjugates > FA0103 Unsaturated fatty acids > Polyunsaturated fatty acids
Phytochemical compounds > Fatty acids related compounds > Fatty acids > Unsaturated fatty acids
Risk category of Japanese OTC drugs > Third-class OTC drugs > Inorganic and organic chemicals > Linoleate

Cross-references
CAS: 60-33-3
PubChem: 4750
ChEBI: 17351 30245
LIPIDMAPS: LMFA01030120
KNApSAcK: C00001224
PDB-CCD: EIC[PDBj]
J-GLOBAL: J4.801A
